BioModels BIOMD0000000095: Zeilinger2006_PRR7-PRR9-Y

Organism: Arabidopsis
Publication: PMID 17102803
Annotated as: KEGG ath04710, GO:0007623

The model reproduces the circadian charecteristics as given in Table 1 for the PRR7-PRR9-Y model. The model makes use of the event section to introduce light at 30 hours. The Zeitgeber (ZT) times for species shown in Table 1 can be reproduced by looking at the time it takes for species to reach peak values after the introduction of light. The model was successfully tested on MathSBML.

Compartments: cytoplasm (size 1) GO:0005737; nucleus (size 1) GO:0005634

Species
- cLc [cytoplasm]: initial 6.7846; UniProt O81713 LHY
- cLm [nucleus]: initial 0.8539; CHEBI:33699; KEGG C00046
- cLn [nucleus]: initial 6.8104; UniProt O81713 LHY
- cP7c [cytoplasm]: initial 20.0554; UniProt Q93WK5 APRR7
- cP7m [nucleus]: initial 4.28; CHEBI:33699; KEGG C00046
- cP7n [nucleus]: initial 2.091; UniProt Q93WK5 APRR7
- cP9c [cytoplasm]: initial 6.0091; UniProt Q8L500 APRR9
- cP9m [nucleus]: initial 1.1006; CHEBI:33699; KEGG C00046
- cP9n [nucleus]: initial 3.7528; UniProt Q8L500 APRR9
- cPn [nucleus]: initial 0
- cTc [cytoplasm]: initial 0.1724; UniProt Q9LKL2 APRR1; InterPro IPR010402
- cTm [nucleus]: initial 0.3717; CHEBI:33699; KEGG C00046
- cTn [nucleus]: initial 8.0398; UniProt Q9LKL2 APRR1; InterPro IPR010402
- cXc [cytoplasm]: initial 13.0372
- cXm [nucleus]: initial 8.487; CHEBI:33699; KEGG C00046
- cXn [nucleus]: initial 31.8995; GO:0005667
- cYc [cytoplasm]: initial 7.075
- cYm [nucleus]: initial 0.1937; CHEBI:33699; KEGG C00046
- cYn [nucleus]: initial 1.07; GO:0005667

Reactions
1. Light dependent cLm transcription: (nothing) => cLm [nucleus]
   modifier: cPn [nucleus]
   rate = nucleus * ld * q1 * cPn
   GO:0006351, GO:0009642
2. Light independent cLm transcription: (nothing) => cLm [nucleus]
   modifiers: cXn [nucleus] (raises the rate), cP7n [nucleus] (lowers the rate), cP9n [nucleus] (lowers the rate)
   rate = nucleus * n1 * cXn^a / (g1^a + cXn^a) * g7^h / (g7^h + cP7n^h) * g8^i / (g8^i + cP9n^i)
   GO:0006351
3. cLm degradation: cLm [nucleus] => (nothing)
   rate = nucleus * m1 * cLm / (k1 + cLm)
   GO:0006402
4. cLc synthesis: (nothing) => cLc [cytoplasm]
   modifier: cLm [nucleus] (raises the rate)
   rate = cytoplasm * p1 * cLm
   GO:0006412
5. cLc transport into nucleus: cLc [cytoplasm] => cLn [nucleus]
   rate = cytoplasm * r1 * cLc
   GO:0000060
6. cLn transport into cytoplasm: cLn [nucleus] => cLc [cytoplasm]
   rate = nucleus * r2 * cLn
   GO:0065002
7. cLc degradation: cLc [cytoplasm] => (nothing)
   rate = cytoplasm * m2 * cLc / (k2 + cLc)
   GO:0044257
8. cLn degradation: cLn [nucleus] => (nothing)
   rate = nucleus * m3 * cLn / (k3 + cLn)
   GO:0044257
9. cTm transcription: (nothing) => cTm [nucleus]
   modifiers: cYn [nucleus] (raises the rate), cLn [nucleus] (lowers the rate)
   rate = nucleus * n2 * cYn^b / (g2^b + cYn^b) * g3^c / (g3^c + cLn^c)
   GO:0006351
10. cTm degradation: cTm [nucleus] => (nothing)
   rate = nucleus * m4 * cTm / (k4 + cTm)
   GO:0006402
11. cTc synthesis: (nothing) => cTc [cytoplasm]
   modifier: cTm [nucleus] (raises the rate)
   rate = cytoplasm * p2 * cTm
   GO:0006412
12. cTc transport into nucleus: cTc [cytoplasm] => cTn [nucleus]
   rate = cytoplasm * r3 * cTc
   GO:0000060
13. cTn transport into cytoplasm: cTn [nucleus] => cTc [cytoplasm]
   rate = nucleus * r4 * cTn
   GO:0065002
14. cTc degradation: cTc [cytoplasm] => (nothing)
   rate = cytoplasm * ((lmax - ld) * m5 + m6) * cTc / (k5 + cTc)
   GO:0044257
15. cTn degradation: cTn [nucleus] => (nothing)
   rate = nucleus * ((lmax - ld) * m7 + m8) * cTn / (k6 + cTn)
   GO:0044257
16. cXm transcription: (nothing) => cXm [nucleus]
   modifier: cTn [nucleus] (raises the rate)
   rate = nucleus * n3 * cTn^d / (g4^d + cTn^d)
   GO:0006351
17. cXm degradation: cXm [nucleus] => (nothing)
   rate = nucleus * m9 * cXm / (k7 + cXm)
   GO:0006402
18. cXc synthesis: (nothing) => cXc [cytoplasm]
   modifier: cXm [nucleus] (raises the rate)
   rate = cytoplasm * p3 * cXm
   GO:0006412
19. cXc transport into nucleus: cXc [cytoplasm] => cXn [nucleus]
   rate = cytoplasm * r5 * cXc
   GO:0000060
20. cXn transport into cytoplasm: cXn [nucleus] => cXc [cytoplasm]
   rate = nucleus * r6 * cXn
   GO:0065002
21. cXc degradation: cXc [cytoplasm] => (nothing)
   rate = cytoplasm * m10 * cXc / (k8 + cXc)
   GO:0044257
22. cXn degradation: cXn [nucleus] => (nothing)
   rate = nucleus * m11 * cXn / (k9 + cXn)
   GO:0044257
23. cYm transcription: (nothing) => cYm [nucleus]
   modifiers: cTn [nucleus] (lowers the rate), cLn [nucleus] (lowers the rate), cPn [nucleus]
   rate = nucleus * (ld * q2 * cPn + (ld * n4 + n5) * g5^e / (g5^e + cTn^e)) * g6^f / (g6^f + cLn^f)
   GO:0006351, GO:0009642
24. cYm degradation: cYm [nucleus] => (nothing)
   rate = nucleus * m12 * cYm / (k10 + cYm)
   GO:0006402
25. cYc synthesis: (nothing) => cYc [cytoplasm]
   modifier: cYm [nucleus] (raises the rate)
   rate = cytoplasm * p4 * cYm
   GO:0006412
26. cYc transport to nucleus: cYc [cytoplasm] => cYn [nucleus]
   rate = cytoplasm * r7 * cYc
   GO:0000060
27. cYn transport to cytoplasm: cYn [nucleus] => cYc [cytoplasm]
   rate = nucleus * r8 * cYn
   GO:0065002
28. cYc degradation: cYc [cytoplasm] => (nothing)
   rate = cytoplasm * m13 * cYc / (k11 + cYc)
   GO:0044257
29. cYn degradation: cYn [nucleus] => (nothing)
   rate = nucleus * m14 * cYn / (k12 + cYn)
   GO:0044257
30. cPn synthesis: (nothing) => cPn [nucleus]
   rate = nucleus * (lmax - ld) * p5
   GO:0009642, GO:0006412
31. cPn degradation: cPn [nucleus] => (nothing)
   rate = nucleus * m15 * cPn / (k13 + cPn)
   GO:0044257
32. Light dependent cPn degradation: cPn [nucleus] => (nothing)
   rate = nucleus * q3 * ld * cPn
   GO:0045732, GO:0009642
33. cP7m transcription: (nothing) => cP7m [nucleus]
   modifier: cLn [nucleus] (raises the rate)
   rate = nucleus * n6 * cLn^j / (g9^j + cLn^j)
   GO:0006351
34. cP7m degradation: cP7m [nucleus] => (nothing)
   rate = nucleus * m16 * cP7m / (k14 + cP7m)
   GO:0006402
35. cP7c synthesis: (nothing) => cP7c [cytoplasm]
   modifier: cP7m [nucleus] (raises the rate)
   rate = cytoplasm * p6 * cP7m
   GO:0006412
36. cP7c transport to nucleus: cP7c [cytoplasm] => cP7n [nucleus]
   rate = cytoplasm * r9 * cP7c
   GO:0000060
37. cP7n transport to cytoplasm: cP7n [nucleus] => cP7c [cytoplasm]
   rate = nucleus * r10 * cP7n
   GO:0065002
38. cP7c degradation: cP7c [cytoplasm] => (nothing)
   rate = cytoplasm * m17 * cP7c / (k15 + cP7c)
   GO:0044257
39. cP7n degradation: cP7n [nucleus] => (nothing)
   rate = nucleus * m18 * cP7n / (k16 + cP7n)
   GO:0044257
40. cP9m transcription: (nothing) => cP9m [nucleus]
   modifier: cLn [nucleus] (raises the rate)
   rate = nucleus * n7 * cLn^k / (g10^k + cLn^k)
   GO:0006351
41. cP9m degradation: cP9m [nucleus] => (nothing)
   rate = nucleus * m19 * cP9m / (k17 + cP9m)
   GO:0006402
42. cP9c synthesis: (nothing) => cP9c [cytoplasm]
   modifier: cP9m [nucleus] (raises the rate)
   rate = cytoplasm * p7 * cP9m
   GO:0006412
43. cP9c transport to nucleus: cP9c [cytoplasm] => cP9n [nucleus]
   rate = cytoplasm * r11 * cP9c
   GO:0000060
44. cP9n transport to cytoplasm: cP9n [nucleus] => cP9c [cytoplasm]
   rate = nucleus * r12 * cP9n
   GO:0065002
45. cP9c degradation: cP9c [cytoplasm] => (nothing)
   rate = cytoplasm * m20 * cP9c / (k18 + cP9c)
   GO:0044257
46. cP9n degradation: cP9n [nucleus] => (nothing)
   rate = nucleus * m21 * cP9n / (k19 + cP9n)
   GO:0044257

Parameters
q1 = 13.1446 Hour inv; n1 = 1.0988 nM per hour; g1 = 11.7992 nM; m1 = 3.7622 nM per hour; k1 = 4.1029 nM; p1 = 7.5408 Hour inv; r1 = 9.9378 Hour inv; r2 = 9.6442 Hour inv; m2 = 22.5198 nM per hour; k2 = 29.5681 nM; m3 = 4.5545 nM per hour; k3 = 18.6335 nM
n2 = 13.5067 nM per hour; g2 = 8.733 nM; g3 = 17.9887 nM; m4 = 7.1601 nM per hour; k4 = 4.7728 nM; p2 = 1.4452 Hour inv; p3 = 3.1473 Hour inv; r5 = 31.0081 Hour inv; r6 = 12.5039 Hour inv; m10 = 35.1982 nM per hour; k8 = 9.5343 nM; m11 = 7.0274 nM per hour
k9 = 45.1336 nM; q2 = 12.7437 Hour inv; n4 = 1.8828 nM per hour; n5 = 1.506 nM per hour; g5 = 1.5091 nM; g6 = 20.7577 nM; m12 = 3.4563 nM per hour; k10 = 16.4042 nM; r3 = 14.7607 Hour inv; r4 = 0.2559 Hour inv; m5 = 1.5511 nM per hour; m6 = 1.4189 nM per hour
k5 = 3.0204 nM; m7 = 1.6789 nM per hour; m8 = 11.3548 nM per hour; k6 = 55.3798 nM; n3 = 1.7236 nM per hour; g4 = 5.6552 nM; m9 = 5.7847 nM per hour; k7 = 29.3208 nM; p4 = 2.8599 Hour inv; r7 = 5.735 Hour inv; r8 = 37.3301 Hour inv; m13 = 9.1535 nM per hour
k11 = 55.7326 nM; m14 = 7.5549 nM per hour; k12 = 9.0406 nM; p5 = 0.5 nM per hour; k13 = 1.2 nM; q3 = 1 Hour inv; m15 = 1.2 nM per hour; g7 = 4.6434 nM; g8 = 4.7985 nM; n6 = 4.6039 nM per hour; g9 = 4.8052 nM; m16 = 10.1357 nM per hour
k14 = 14.0306 nM; p6 = 2.0248 Hour inv; r9 = 3.2996 Hour inv; r10 = 30.7684 Hour inv; m17 = 7.2481 nM per hour; k15 = 19.799 nM; m18 = 7.8275 nM per hour; k16 = 8.7977 nM; n7 = 4.4383 nM per hour; g10 = 17.7951 nM; m19 = 10.1288 nM per hour; k17 = 16.0706 nM
p7 = 1.0929 Hour inv; r11 = 9.7804 Hour inv; r12 = 15.4577 Hour inv; m20 = 0.5315 nM per hour; k18 = 48.4999 nM; m21 = 8.5942 nM per hour; k19 = 57.4671 nM; ld = 0; lmax = 1; a = 1.8775; b = 1.5408; c = 1.4723
d = 4.0627; e = 3.5723; f = 2.0127; h = 3.3286; i = 3.5898; j = 1.269; k = 1.5212

Events
- event_0000001: when time > 30, set ld = 1